Schematic illustration of the PTEN regulated PI3K-AKT-mTOR signaling pathways in CNS axon regeneration
Coordination of Necessary and Permissive Signals by PTEN Inhibition for CNS Axon Regeneration. Jie Zhang, et al. Front Neurosci. 2018;12:558. PMC6104488, F2

Schematic illustration of the PTEN regulated PI3K-AKT-mTOR signaling pathways in CNS axon regeneration. AKT is positively regulated by the PI3K/PDK1 pathway through phosphorylation of T308, and negatively regulated by the PI3K/mTORC2 pathway through phosphorylation of S473, through at least partially regulation of GSK3β phosphorylation and inhibition. Both AKT downstream effectors, activation of mTORC1 and phosphorylation/inhibition of GSK3β, synergistically promote axon regeneration; inhibition of GSK3β alone is also sufficient for axon regeneration, at least partially through eIF2B . The activation of mTORC1 and its substrates 4E-BP and S6K is necessary but not sufficient for potent axon regeneration. The question mark represents unknown effectors downstream of PTEN that are AKT-independent and sufficient to initiate CNS axon regeneration, and which potentially interact with the translational targets of mTORC1 to promote potent axon regeneration. Green color-coated molecules are pro-axon regeneration and dark color-coated molecules are anti-axon regeneration.

Automatic matches of the figure's words to Homo sapiens gene names (unchecked): PTEN, PDK1, GSK3B
Automatic matches of the figure's words to Mus musculus gene names (unchecked): Pten, Pdk1, Gsk3b
